Caption: Exosomes from tumors have related proteins that can mediate homologous targeting on the surface. After loading CuB and PTX-S-LA into the exosomes. The exosomes can achieve targeted capture of homologous proteins with CTCs after intravenous injection into the blood. After exosome uptake by CTCs, CuB targeted FAK/MMP pathway in CTCs is released to inhibit tumor metastasis, and ROS is also released, which promotes sequential activation of PTX-S-LA and releases PTX to inhibit tumor growth.
Paper: Exosomes: Small Vesicles with Important Roles in the Development, Metastasis and Treatment of Breast Cancer. Ling’ao Meng, et al. Membranes (Basel). 2022 Aug;12(8):775. PMC9414313, F5
Pathway figure: Exosomes: Small Vesicles with Important Roles in the Development, Metastasis and Treatment of Breast Cancer
